Network: Vesicular uptake of lipoproteins
KEGG network element N00332, Homo sapiens
Type: Reference

Definition
APOB -> LDLR == LDLRAP1

Steps
Step 1: APOB activates LDLR.
Step 2: LDLR forms a complex with LDLRAP1.

Genes
  APOB; apolipoprotein B (GeneID 338)
  LDLR; low density lipoprotein receptor (GeneID 3949)
  LDLRAP1; low density lipoprotein receptor adaptor protein 1 (GeneID 26119)

Network maps
  APOB-LDLR signaling (nt06320)

Pathways
  Cholesterol metabolism (hsa04979)

References
  Go GW and Mani A. Low-density lipoprotein receptor (LDLR) family orchestrates cholesterol homeostasis. Yale J Biol Med 85:19-28 (2012) PMID:22461740
  Sirinian MI et al. Adaptor protein ARH is recruited to the plasma membrane by low density lipoprotein (LDL) binding and modulates endocytosis of the LDL/LDL receptor complex in hepatocytes. J Biol Chem 280:38416-23 (2005) PMID:16129683
  Shapiro MD and Fazio S. Apolipoprotein B-containing lipoproteins and atherosclerotic cardiovascular disease. F1000Res 6:134 (2017) PMID:28299190
